PF-06687252
Rattus norvegicus, Comparative Toxicogenomics Database, MeSH C000603674

PF-06687252 results in decreased activity of protein:
- Smarca4 (PMID 27422367)
